Organism: Homo sapiens
Source: CellChatDB, pathway

Members (14):
1. ADGRL1, ADGRL2, ADGRL3, FLRT1, FLRT2, FLRT3, NRXN1, NRXN2, NRXN3, TENM1, TENM2, TENM3, TENM4, UNC5A

Category: ADGRL